A human signalling or metabolic network element (an asterisk marks a variant)

Definition:
LMP2A -> (LYN,SYK) -> PI3K

Steps:
1) LMP2A activates (LYN,SYK).
2) (LYN,SYK) activates PI3K (PIK3CA, PIK3CB, PIK3CD).

Perturbants:
  K19460 (LMP2A)  LMP2A; EBV latent membrane protein 2A

Genes:
  LYN; LYN proto-oncogene, Src family tyrosine kinase (GeneID 4067)
  SYK; spleen associated tyrosine kinase (GeneID 6850)
  PIK3CA; phosphatidylinositol-4,5-bisphosphate 3-kinase catalytic subunit alpha (GeneID 5290)
  PIK3CB; phosphatidylinositol-4,5-bisphosphate 3-kinase catalytic subunit beta (GeneID 5291)
  PIK3CD; phosphatidylinositol-4,5-bisphosphate 3-kinase catalytic subunit delta (GeneID 5293)

Name of this network: EBV LMP2A to PI3K signaling pathway
KEGG network element N00266, Homo sapiens
Type: Pathogen

Network maps:
  Epstein-Barr virus (EBV) (nt06165)

Pathways:
  Epstein-Barr virus infection (hsa05169)

Diseases:
  Burkitt lymphoma (H00008)
  Hodgkin lymphoma (H00007)
  Nasopharyngeal cancer (H00054)

References:
  Young LS and Rickinson AB. Epstein-Barr virus: 40 years on. Nat Rev Cancer 4:757-68 (2004) doi:10.1038/nrc1452
  El-Sharkawy A et al. Epstein-Barr Virus-Associated Malignancies: Roles of Viral Oncoproteins in Carcinogenesis. Front Oncol 8:265 (2018) doi:10.3389/fonc.2018.00265
